Organism: Homo sapiens

Ligands in cell-cell communication lists:
1. IL9 (Interleukin-9): listed by Baccin 2019 (via LIANA), CellCall (via LIANA), CellTalkDB, ConnectomeDB2025, Guide to Pharmacology (via LIANA), HPMR (via LIANA), Kirouac 2010 (via LIANA), LRdb, NicheNet v1, NicheNet v2, OmniPath ligrecextra, Pavlicev 2017, Qiao 2014, Ramilowski 2015, connectomeDB2020, iTALK; secreted ligand; literature supported; stimulation; cytokine; PMID 9535918, 11588013, 1376929, 10642536, 23331499, 9261146
2. EDA (Ectodysplasin-A): listed by NicheNet v1; predicted
3. IL2RA (Interleukin-2 receptor subunit alpha): listed by Cellinker (via LIANA)

Receptor: IL9R
Protein name: Interleukin-9 receptor